Caption: KEGG pathway of the pyrimidine metabolism, annotated with C. variabilis NC64A and PBCV-1 genes. From genomic analyses of C. variabilis NC64A and the Chlorovirus PBCV-1, functional annotations of genes were mapped onto a KEGG (Kyoto Encyclopedia of Genes and Genomes) flow chart for pyrimidine metabolism. The chart indicates the (i) name of a metabolite, with the position indicated by “o”, (ii) enzyme function responsible for a metabolite conversion (annotated by the Enzyme Commission (E.C.) number), (iii) flux direction, indicated by a connecting arrow, and (iv) associated metabolic pathways that feed into or out of the pyrimidine metabolism pathway. Where the C. variabilis gene was identified, the E.C. number was color-coded green. Where the PBCV-1 homologous gene was identified, the E. C. number was color-coded red. If both the C. variabilis NC64A and PBCV-1 homologous gene was identified, the E. C. number was color-coded green and red. If no gene was identified, the E. C. number was left uncoded and appears as a white box. The information for the genomic analyses of the virus and host cell are found in , and the lists of genes used for the KEGG Mapper to the Pyrimidine Metabolism Pathway are found in . (A) Ribonucleoside-diphosphate reductase (E.C.1.17.4.1): augmenting enzyme of both purine and pyrimidine metabolism pathways. (B) Cytosine deaminase (E.C.3.5.4.1): complementing enzyme of pyrimidine metabolism. (C) Aspartate/ornithine carbamoyltransferase (E.C.2.1.3.2): complementing enzyme of the pyrimidine metabolism that is not sensitive to nucleotide feedback regulations. (D) dUTP pyrophosphatase (E.C.3.6.1.23): augmenting enzyme of the pyrimidine metabolism. (E) Deoxynucleoside kinase (E.C.2.7.4.14): augmenting enzyme of pyrimidine metabolism but not purine metabolism. (F) dCMP deaminase (E.C.3.5.4.12): augmenting enzyme of pyrimidine metabolism that is sensitive to dCTP positive feedback and dTTP negative feedback. (G) dCTP deaminase (E.C.3.5.4.13): complementing enzyme of pyrimidine metabolism that is sensitive to dTTP as a negative feedback. (H) Thymidylate synthase X (E.C.2.1.1.148): complementing enzyme of pyrimidine metabolism that may override the host-encoded ThyA; ThyX is FADH2-dependent.
Paper: Early-Phase Drive to the Precursor Pool: Chloroviruses Dive into the Deep End of Nucleotide Metabolism. David D. Dunigan, et al. Viruses. 2023 Apr;15(4):911. PMC10142491, F1
Pathway figure: Early-Phase Drive to the Precursor Pool: Chloroviruses Dive into the Deep End of Nucleotide Metabolism
